Left side:
- 3-methyl fatty acid [3-methyl fatty acid anion]: CHEBI:83972; formula C4H6O2R, charge -1; SMILES *C(C)CC(=O)[O-]
- ATP [ATP(4−)]: CHEBI:30616; formula C10H12N5O13P3, charge -4; SMILES Nc1ncnc2c1ncn2[C@@H]1O[C@H](COP(=O)([O-])OP(=O)([O-])OP(=O)([O-])[O-])[C@@H](O)[C@H]1O
- CoA [coenzyme A(4−)]: CHEBI:57287; formula C21H32N7O16P3S, charge -4; SMILES CC(C)(COP(=O)([O-])OP(=O)([O-])OC[C@H]1O[C@@H](n2cnc3c(N)ncnc32)[C@H](O)[C@@H]1OP(=O)([O-])[O-])[C@@H](O)C(=O)NCCC(=O)NCCS
Right side:
- a 3-methyl fatty acyl-CoA [3-methyl fatty acyl-CoA(4−)]: CHEBI:83968; formula C25H37N7O17P3SR, charge -4; SMILES *C(C)CC(=O)SCCNC(=O)CCNC(=O)[C@H](O)C(C)(C)COP(=O)([O-])OP(=O)([O-])OC[C@H]1O[C@@H](n2cnc3c(N)ncnc32)[C@H](O)[C@@H]1OP(=O)([O-])[O-]
- AMP [adenosine 5'-monophosphate(2−)]: CHEBI:456215; formula C10H12N5O7P, charge -2; SMILES Nc1ncnc2c1ncn2[C@@H]1O[C@H](COP(=O)([O-])[O-])[C@@H](O)[C@H]1O
- diphosphate [diphosphate(3−)]: CHEBI:33019; formula HO7P2, charge -3; SMILES O=P([O-])([O-])OP(=O)([O-])O
Reaction SMILES (left to right): *C(C)CC(=O)[O-].NC1=NC=NC2=C1N=CN2[C@@H]1O[C@H](COP(=O)([O-])OP(=O)([O-])OP(=O)([O-])[O-])[C@@H](O)[C@H]1O.CC(C)(COP(=O)([O-])OP(=O)([O-])OC[C@H]1O[C@@H](N2C=NC3=C2N=CN=C3N)[C@H](O)[C@@H]1OP(=O)([O-])[O-])[C@@H](O)C(=O)NCCC(=O)NCCS>>*C(C)CC(=O)SCCNC(=O)CCNC(=O)[C@H](O)C(C)(C)COP(=O)([O-])OP(=O)([O-])OC[C@H]1O[C@@H](N2C=NC3=C2N=CN=C3N)[C@H](O)[C@@H]1OP(=O)([O-])[O-].NC1=NC=NC2=C1N=CN2[C@@H]1O[C@H](COP(=O)([O-])[O-])[C@@H](O)[C@H]1O.O=P([O-])([O-])OP(=O)([O-])O
Status: approved, chemically balanced.

Literature: PMID:8978480

These participants make up RHEA:44004: 3-methyl fatty acid + ATP + CoA = a 3-methyl fatty acyl-CoA + AMP + diphosphate
Gene Ontology function: GO:0120515 fatty acid-CoA ligase activity
Specific form of: a fatty acid + ATP + CoA = a fatty acyl-CoA + AMP + diphosphate (RHEA:38883)
General form of 3 reaction(s):
- 3,7,11,15-tetramethylhexadecanoate + ATP + CoA = phytanoyl-CoA + AMP + diphosphate (RHEA:21380)
- 3-methylundecanoate + ATP + CoA = 3-methylundecanoyl-CoA + AMP + diphosphate (RHEA:44196)
- 3-methylpentanoate + ATP + CoA = 3-methylpentanoyl-CoA + AMP + diphosphate (RHEA:66992)
